moenomycin A, nosokomycin A, nosokomycin B, moenomycin G biosynthetic gene cluster from Streptomyces ghanaensis ATCC 14672 (MIBiG BGC0000805)

Organism: Streptomyces ghanaensis ATCC 14672 (NCBI taxon 566461)
Biosynthetic class: saccharide
Locus: DQ988993.1, positions 898-5623. Evidence linking the locus to the compound: Knock-out studies; Enzymatic assays; Heterologous expression; Gene expression correlated with compound production
Annotation: completeness complete, quality questionable, entry retired (Entry is spread over multiple contigs).

Compounds
- moenomycin A: also called bambermycin, flavofosfolipol, flavomycin; C69H108N5O34P, 1581.6613 Da; class Atypical terpenoid; moieties farnesyl-3-phosphoglycerate; SMILES [H][C@](COP(O)(=O)O[C@H]1O[C@H](C(N)=O)[C@@](C)(O)[C@H](OC(N)=O)[C@H]1O[C@@H]1O[C@H](CO[C@@H]2O[C@H](CO)[C@@H](O)[C@H](O)[C@H]2O)[C@@H](O[C@@H]2O[C@H](C)[C@@H](O[C@@H]3O[C@@H]([C@H](O)[C@H](O)[C@H]3O)C(=O)NC3=C(O)CCC3=O)[C@H](O)[C@H]2NC(C)=O)[C@H](O)[C@H]1NC(C)=O)(OC\C=C(\C)CC\C=C\C(C)(C)CCC(=C)C\C=C(/C)CCC=C(C)C)C(O)=O; bioactivity: anti-Gram-positive at 0.04 µg/mL, antibacterial at 0.04 µg/mL; structure evidence: NMR [doi:10.1021/ja065905c]; MS/MS [doi:10.1021/bi901018q, doi:10.1111/mmi.12437]; database ids npatlas:NPA07626, pubchem:46926246
- nosokomycin A: C64H103N4O33P, 1486.6242 Da; class Atypical terpenoid; moieties farnesyl-3-phosphoglycerate; SMILES C[C@@H]1[C@H]([C@@H]([C@H]([C@@H](O1)O[C@@H]2[C@H](O[C@H]([C@@H]([C@H]2O)NC(=O)C)O[C@@H]3[C@H]([C@]([C@H](O[C@@H]3OP(=O)(O)OC[C@H](C(=O)O)OC/C=C(/C)\C/C=C/CC(C)(C)CCC(=C)C/C=C(\C)/CCC=C(C)C)C(=O)N)(C)O)OC(=O)N)CO[C@H]4[C@@H]([C@H]([C@@H]([C@H](O4)CO)O)O)O)NC(=O)C)O)O[C@H]5[C@@H]([C@H]([C@@H]([C@H](O5)C(=O)O)O)O)O; bioactivity: anti-Gram-positive at 5.0 µg/mL; structure evidence: MS/MS [doi:10.1111/mmi.12437]; database ids npatlas:NPA010682
- nosokomycin B: C64H104N5O32P, 1485.6402 Da; class Atypical terpenoid; moieties farnesyl-3-phosphoglycerate; SMILES C[C@@H]1[C@H]([C@@H]([C@H]([C@@H](O1)O[C@@H]2[C@H](O[C@H]([C@@H]([C@H]2O)NC(=O)C)O[C@@H]3[C@H]([C@]([C@H](O[C@@H]3OP(=O)(O)OC[C@H](C(=O)O)OC/C=C(/C)\C/C=C/CC(C)(C)CCC(=C)C/C=C(\C)/CCC=C(C)C)C(=O)N)(C)O)OC(=O)N)CO[C@H]4[C@@H]([C@H]([C@@H]([C@H](O4)CO)O)O)O)NC(=O)C)O)O[C@H]5[C@@H]([C@H]([C@@H]([C@H](O5)C(=O)N)O)O)O; structure evidence: MS/MS [doi:10.1111/mmi.12437]; database ids npatlas:NPA006746
- moenomycin G: C66H106N5O34P, 1543.6457 Da; class Atypical terpenoid; moieties farnesyl-3-phosphoglycerate; SMILES O[C@H]1[C@@H](O)[C@@H](C(NCC(O)=O)=O)O[C@@H](O[C@@H]2[C@@H](C)O[C@@H](O[C@@H]3[C@@H](CO[C@@H]([C@@H]4O)O[C@H](CO)[C@@H](O)[C@@H]4O)O[C@@H](O[C@@H]5[C@H](OP(O)(OC[C@H](C(O)=O)OC/C=C(C)\CC/C=C/C(C)(C)CCC(C/C=C(C)/CC/C=C(C)/C)=C)=O)O[C@@H](C(N)=O)[C@@](O)(C)[C@H]5OC(N)=O)[C@@H]([C@H]3O)NC(C)=O)[C@@H]([C@H]2O)NC(C)=O)[C@@H]1O; structure evidence: MS/MS [doi:10.1111/mmi.12437]

Enzyme order: MoeC4-- -> MoeA4-- -> MoeC4 => 2-amino-3-hydroxy-2- cyclopenten-1-one (C1CC(=O)C(=C1O)N), MoeC4-MoeA4 protein pair produces 2-amino-3-hydroxy-2- cyclopenten-1-one, or A ring, that is then transferred by MoeH5 onto carboxylic group of nosokomycin A to give moenomycin A (makes a precursor) [PMID 24164498]

Genes, in cluster order
- moeA4 (ABJ90146.1): MoeA4. role: precursor biosynthesis (shown by knock-out); domain order AMP-binding
- moeB4 (ABJ90147.1): MoeB4. predicted role: biosynthetic, additional; domain order AMP-binding
- moeC4 (ABJ90148.1): MoeC4. role: precursor biosynthesis (shown by knock-out); domain order Aminotran_1_2

References: PMID 17379141, PMID 19640006, PMID 24164498, PMID 22505780, doi:10.1021/ja065905c, doi:10.1021/bi901018q, doi:10.1111/mmi.12437, PMID 20730219